Protein OPY2 (OPY2, UniProt Q06810)

Organism: Saccharomyces cerevisiae S288C

Function:
Integral membrane protein that acts as a membrane anchor for Ste50p; involved in the signaling branch of the high-osmolarity glycerol (HOG) pathway and as a regulator of the filamentous growth pathway; overproduction blocks cell cycle arrest in the presence of mating pheromone; relocalizes from vacuole to plasma membrane upon DNA replication stress. -Yeast Genome